Regulon: NsrR regulon
Organism: Burkholderia vietnamiensis G4
Source: RegPrecise 3
Regulator type: Transcription factor
Regulation mode: repressor
Size: 7 genes in 3 operons
Method: comparative genomics reconstruction; positions are relative to the first gene's start codon
Biological process: Nitrosative stress response
Effector: Nitric oxide
Regulator family: Rrf2
Regulator locus tag: Bcep1808_1775
Regulog: NsrR - Burkholderia

Regulated operons:
- hcp-hcr. Site: GATGCATAAAGAACGCATC at -109 (score 5.2). Genes: hcp (Bcep1808_5223): Hydroxylamine reductase (EC 1.7.-.-); hcr (Bcep1808_5222): NADH oxidoreductase hcr (EC 1.-.-.-).
- nsrR2-nnrS-PF01814-PF10006. Site: GAAGTATTTTTAATGCATG at -87 (score 4.2). Genes: nsrR2 (Bcep1808_6181): Nitrite-sensitive transcriptional repressor NsrR; nnrS (Bcep1808_6182): NnrS protein involved in response to NO; PF01814 (Bcep1808_6183): hemerythrin HHE cation binding domain-containing protein; PF10006 (Bcep1808_6184): hypothetical protein.
- hmp. Site: CATGTATCGTTTGAGCATG at -35 (score 4.7). Genes: hmp (Bcep1808_0698): Flavohemoprotein (Hemoglobin-like protein) (Flavohemoglobin) (Nitric oxide dioxygenase) (EC 1.14.12.17).
